ArsR regulon
Desulfovibrio vulgaris str. Miyazaki F, RegPrecise 3

Biological process: Arsenic resistance
Effector: Arsenate
Regulator family: ArsR
Regulator locus tag: DvMF_2281
Regulog: ArsR - Desulfovibrionales
Regulator type: Transcription factor
Regulation mode: repressor
Size: 1 genes in 1 operons
Method: comparative genomics reconstruction; positions are relative to the first gene's start codon

Regulated operons:
Operon arsR
  Site: ATTTGGCGAAACATGCAAAT at -12 (score 5)
  arsR (DvMF_2281): ArsR family transcriptional regulator
